Pathway figure: Metalloproteinase Induces an Inflammatory Response in Preadipocytes with the Activation of COX Signalling Pathways and Participation of Endogenous Phospholipases A2
Paper: A Metalloproteinase Induces an Inflammatory Response in Preadipocytes with the Activation of COX Signalling Pathways and Participation of Endogenous Phospholipases A2. Priscila Motta Janovits, et al. Biomolecules. 2021 Jul;11(7):921. PMC8301905, SF1

Caption: Inflammatory pathway activated by BmooMPα-I in 3T3-L1 preadipocytes. (1) BmooMPα-I activates preadipocytes to release (2) PGE2, (3) PGI2, (4) MCP-1, and (5) adiponectin. The biosynthesis of PGE2 induced by BmooMPα-I is dependent on the actions of (6) cPLA2-α and (7) group IIA sPLA2s, and on the (8) COX-1 and COX-2 pathways. (9) BmooMPα-I upregulates protein expression of COX-2. (10) The enzymatic activity of BmooMPα-I is essential for the biosynthesis of PGE2 and protein expression of COX-2 in 3T3-L1 preadipocytes.
